EC 2.7.7.7: DNA-directed DNA polymerase (BRENDA) (part 7 of 26)
Reaction: a 2'-deoxyribonucleoside 5'-triphosphate + DNAn = diphosphate + DNAn+1
Cloning in Saccharolobus solfataricus: expression of Dpo4 in Escherichia coli [Wang 2008a]; expressed in Escherichia coli [Eoff 2009a, Irimia 2010]; expression in Escherichia coli [Irimia 2006, Eoff 2009b, Bauer 2012, Banerjee 2012, Zang 2005, Zang 2006b, Eoff 2007c, Zhang 2009d, Zhang 2009e, Choi 2011]; overexpression in Escherichia coli [Zhou 2001, Silvian 2001, Shimizu 2003, Gruz 2001]; Dpo4 fused to a C-terminal His6 tag is expressed in Escherichia coli strain BL21(DE3) [Fiala 2004b]; wild-type Dpo4 is fused to a C-terminal His6-tag and overexpressed in Escherichia coli [Sherrer 2012a]
Purification in Saccharolobus solfataricus: recombinant Dpo4 from Escherichia coli by heat treatment, nickel affinity and anion exchange chromatography [Wang 2008a]; wild-type and F12A mutant [DeLucia 2003]; wild-type and mutant enzyme F12A [DeLucia 2003]
Names used in Saccharolobus solfataricus: Sso DNA pol B1 [De Felice 2007]; Sso DNA pol Y1 [De Felice 2007, Gruz 2001]; DNA polymerase IV [Wang 2007, Xu 2008, Wang 2008a, DeCarlo 2008, Wang 2008b, Brown 2008, Broyde 2008, Fiala 2004a, Sherrer 2010, Christov 2010, Banerjee 2012, Banerjee 2011, Zang 2006b, Eoff 2007c, Boudsocq 2001, Zhang 2006, Wang 2006a, Wang 2006b, Fiala 2004b, Ma 2010, Ling 2001, Christov 2009, Gowda 2012, Sherrer 2012a, Kokoska 2002]; DNA polymerase IV [Sherrer 2009, Sherrer 2012b, Xu 2009, Xu 2015]; DNA polymerase Dpo4 [Eoff 2007a, Zhang 2009b, Irimia 2010, Irimia 2006, Eoff 2009b, Zang 2006a, Zang 2005, Zang 2006b, Eoff 2007b, Irimia 2007, Zhang 2009d, Zhang 2009e, Wu 2011]; Dpo4 [Xu 2008, Wang 2008a, Wang 2008b, Fiala 2008, Brown 2008, Broyde 2008, Eoff 2009a, Fiala 2004a, Sherrer 2010, Christov 2010, Banerjee 2012, Banerjee 2011, Kokoska 2003, Zang 2006b, Eoff 2007c, Boudsocq 2001, Zhang 2006, Wang 2006a, Wang 2006b, Maxwell 2012, Fiala 2004b, Lin 2012, Ketkar 2012, Espinoza-Herrera 2013, Ma 2010]; Dpo4 [Ling 2001, Stover 2006, Christov 2009, Gowda 2012, Sherrer 2012a, Lim 2012, Cho 2013, Shanmugam 2013, Stornetta 2013, Walsh 2013, Wong 2010, Kokoska 2002, Boudsocq 2004, Perlow-Poehnelt 2007, Fiala 2007a, Fiala 2007b, Beckman 2008, Sherrer 2009, Choi 2011, Fiala 2007c, Zhang 2009f, Kirouac 2011, Xing 2008, Sherrer 2012b, Trincao 2004]; Dpo4 [Brenlla 2014, Lu 2010, Xu 2009, Johnson 2005, Xu 2015, Sholder 2014, Raper 2016]; the enzyme belongs to the Y-family polymerases [Xu 2008, Wang 2008a, Wang 2008b, Broyde 2008]; the enzyme belongs to the Y-family polymerases and is a member of the RAD30A subfamily [DeCarlo 2008]; DNA polymerase [Fiala 2008, Eoff 2009a, Choi 2011, Brenlla 2014]; the enzyme belongs to the DNA polymerase Y-family [Fiala 2008]; the enzyme is a Y-family DNA polymerase [Brown 2008]; lesion-bypass DNA polymerase [Broyde 2008]; SsoPolY [Yang 2010]; DNA polymerase B1 [Zhang 2009c, Brown 2009, Zhang 2010a, Savino 2004, Maxwell 2013, Asami 2006, Zhang 2009g, Xu 2015]; POlB1 [Zhang 2009c, Maxwell 2013, Bauer 2013, Xing 2014]; DNA polymerase III [Bauer 2012]; Dpo3 [Bauer 2012, Choi 2011]; SSO2448 (locus name) [Banerjee 2012, Zang 2006b, Ketkar 2012, Kokoska 2002, Trincao 2004, Johnson 2005]; Sso pol B1 [Zhang 2010a]; DNA-dependent DNA polymerase [Rella 1990]; DNA polymerase 4 [Kokoska 2003]; DBH [Cramer 2005, Gruz 2001]; translesion polymerase Dpo4 [Zhang 2010b]; Dbh polymerase [Zhou 2001, Silvian 2001, Potapova 2002]; error-prone DNA polymerase [Silvian 2001]
Names used in Saccharolobus solfataricus: Dbh DNA polymerase [DeLucia 2003]; Sso DNApol [Savino 2004]; SSO0552 (locus name) [Nastopoulos 1998]; B-family replicative DNA polymerase [Maxwell 2013]; DNA pol [Pisani 1996]; Sso [Pisani 1996]; DNA replication polymerase [Zuo 2011]; Dpo1 [Zuo 2011, Lin 2012, Ketkar 2012, Choi 2011, Xu 2015]; SSO2448 [Ling 2001]; DNA pol B1 [Shimizu 2003]; DNA pol Y1 [Shimizu 2003]; Pol B1 [Asami 2006]; Sso DNA polymerase Y1 [Gruz 2001]; Dpo2 [Choi 2011]; Pol IV [Zhang 2009f]; translesion DNA polymerase [Zhang 2009f]; PolY [Valenti 2009]; SsoDpo1 [Mikheikin 2009]; SsoPolB1 [Zhang 2009g]; Dpo4 polymerase [An 2020]

References:
[De Felice 2007] De Felice, M.; Medagli, B.; Esposito, L.; De Falco, M.; Pucci, B.; Rossi, M.; Gruz, P.; Nohmi, T.; Pisani, F.M. Biochemical evidence of a physical interaction between Sulfolobus solfataricus B-family and Y-family DNA polymerases (2007), Extremophiles, 11, 277-282.
[Wang 2007] Wang, L.; Yu, X.; Hu, P.; Broyde, S.; Zhang, Y. A water-mediated and substrate-assisted catalytic mechanism for Sulfolobus solfataricus DNA polymerase IV (2007), J. Am. Chem. Soc., 129, 4731-4737.
[Eoff 2007a] Eoff, R.L.; Angel, K.C.; Egli, M.; Guengerich, F.P. Molecular basis of selectivity of nucleoside triphosphate incorporation opposite O6-benzylguanine by Sulfolobus solfataricus DNA polymerase Dpo4: steady-state and pre-steady-state kinetics and X-ray crystallography of correct and incorrect pairing (2007), J. Biol. Chem., 282, 13573-13584.
[Xu 2008] Xu, P.; Oum, L.; Geacintov, N.E.; Broyde, S. Nucleotide selectivity opposite a benzo[a]pyrene-derived N2-dG adduct in a Y-family DNA polymerase: a 5'-slippage mechanism (2008), Biochemistry, 47, 2701-2709.
[Wang 2008a] Wang, Y.; Musser, S.K.; Saleh, S.; Marnett, L.J.; Egli, M.; Stone, M.P. Insertion of dNTPs opposite the 1,N2-propanodeoxyguanosine adduct by Sulfolobus solfataricus P2 DNA polymerase IV (2008), Biochemistry, 47, 7322-7334.
[DeCarlo 2008] DeCarlo, L.; Gowda, A.S.; Suo, Z.; Spratt, T.E. Formation of purine-purine mispairs by Sulfolobus solfataricus DNA polymerase IV (2008), Biochemistry, 47, 8157-8164.
[Wang 2008b] Wang, Y.; Schlick, T. Quantum mechanics/molecular mechanics investigation of the chemical reaction in Dpo4 reveals water-dependent pathways and requirements for active site reorganization (2008), J. Am. Chem. Soc., 130, 13240-13250.
[Fiala 2008] Fiala, K.A.; Sherrer, S.M.; Brown, J.A.; Suo, Z. Mechanistic consequences of temperature on DNA polymerization catalyzed by a Y-family DNA polymerase (2008), Nucleic Acids Res., 36, 1990-2001.
[Brown 2008] Brown, J.A.; Newmister, S.A.; Fiala, K.A.; Suo, Z. Mechanism of double-base lesion bypass catalyzed by a Y-family DNA polymerase (2008), Nucleic Acids Res., 36, 3867-3878.
[Broyde 2008] Broyde, S.; Wang, L.; Rechkoblit, O.; Geacintov, N.E.; Patel, D.J. Lesion processing: high-fidelity versus lesion-bypass DNA polymerases (2008), Trends Biochem. Sci., 33, 209-219.
[Zhang 2009b] Zhang, H.; Eoff, R.L.; Kozekov, I.D.; Rizzo, C.J.; Egli, M.; Guengerich, F.P. Structure-function relationships in miscoding by Sulfolobus solfataricus DNA polymerase Dpo4: guanine N2,N2-dimethyl substitution produces inactive and miscoding polymerase complexes (2009), J. Biol. Chem., 284, 17687-17699.
[Eoff 2009a] Eoff, R.L.; Sanchez-Ponce, R.; Guengerich, F.P. Conformational changes during nucleotide selection by Sulfolobus solfataricus DNA polymerase Dpo4 (2009), J. Biol. Chem., 284, 21090-21099.
[Irimia 2010] Irimia, A.; Loukachevitch, L.V.; Eoff, R.L.; Guengerich, F.P.; Egli, M. Metal-ion dependence of the active-site conformation of the translesion DNA polymerase Dpo4 from Sulfolobus solfataricus (2010), Acta Crystallogr. Sect. F, 66, 1013-1018.
[Yang 2010] Yang, S.; Gong, H.; Zhang, L.; Liu, Y.; He, Z.G. Characterization of physical and functional interactions between eukaryote-like Orc1/Cdc6 proteins and Y-family DNA polymerase in the hyperthermophilic archaeon Sulfolobus solfataricus (2010), Biochem. Biophys. Res. Commun., 396, 755-762.
[Fiala 2004a] Fiala, K.A.; Suo, Z. Mechanism of DNA polymerization catalyzed by Sulfolobus solfataricus P2 DNA polymerase IV (2004), Biochemistry, 43, 2116-2125.
[Irimia 2006] Irimia, A.; Zang, H.; Loukachevitch, L.V.; Eoff, R.L.; Guengerich, F.P.; Egli, M. Calcium is a cofactor of polymerization but inhibits pyrophosphorolysis by the Sulfolobus solfataricus DNA polymerase Dpo4 (2006), Biochemistry, 45, 5949-5956.
[Eoff 2009b] Eoff, R.L.; Stafford, J.B.; Szekely, J.; Rizzo, C.J.; Egli, M.; Guengerich, F.P.; Marnett, L.J. Structural and functional analysis of Sulfolobus solfataricus Y-family DNA polymerase Dpo4-catalyzed bypass of the malondialdehyde-deoxyguanosine adduct (2009), Biochemistry, 48, 7079-7088.
[Zhang 2009c] Zhang, L.; Brown, J.A.; Newmister, S.A.; Suo, Z. Polymerization fidelity of a replicative DNA polymerase from the hyperthermophilic archaeon Sulfolobus solfataricus P2 (2009), Biochemistry, 48, 7492-7501.
[Brown 2009] Brown, J.A.; Suo, Z. Elucidating the kinetic mechanism of DNA polymerization catalyzed by Sulfolobus solfataricus P2 DNA polymerase B1 (2009), Biochemistry, 48, 7502-7511.
[Sherrer 2010] Sherrer, S.M.; Beyer, D.C.; Xia, C.X.; Fowler, J.D.; Suo, Z. Kinetic basis of sugar selection by a Y-family DNA polymerase from Sulfolobus solfataricus P2 (2010), Biochemistry, 49, 10179-10186.
[Bauer 2012] Bauer, R.J.; Begley, M.T.; Trakselis, M.A. Kinetics and fidelity of polymerization by DNA polymerase III from Sulfolobus solfataricus (2012), Biochemistry, 51, 1996-2007.
[Zang 2006a] Zang, H.; Chowdhury, G.; Angel, K.C.; Harris, T.M.; Guengerich, F.P. Translesion synthesis across polycyclic aromatic hydrocarbon diol epoxide adducts of deoxyadenosine by Sulfolobus solfataricus DNA polymerase Dpo4 (2006), Chem. Res. Toxicol., 19, 859-867.
[Christov 2010] Christov, P.P.; Petrova, K.V.; Shanmugam, G.; Kozekov, I.D.; Kozekova, A.; Guengerich, F.P.; Stone, M.P.; Rizzo, C.J. Comparison of the in vitro replication of the 7-(2-oxoheptyl)-1,N2-etheno-2-deoxyguanosine and 1,N2-etheno-2-deoxyguanosine lesions by Sulfolobus solfataricus P2 DNA polymerase IV (Dpo4) (2010), Chem. Res. Toxicol., 23, 1330-1341.
[Banerjee 2012] Banerjee, S.; Christov, P.P.; Kozekova, A.; Rizzo, C.J.; Egli, M.; Stone, M.P. Replication bypass of the trans-4-hydroxynonenal-derived (6S,8R,11S)-1,N(2)-deoxyguanosine DNA adduct by the Sulfolobus solfataricus DNA polymerase IV (2012), Chem. Res. Toxicol., 25, 422-435.
[Zhang 2010a] Zhang, L.; Lou, H.; Guo, L.; Zhan, Z.; Duan, Z.; Guo, X.; Huang, L. Accurate DNA synthesis by Sulfolobus solfataricus DNA polymerase B1 at high temperature (2010), Extremophiles, 14, 107-117.
[Rella 1990] Rella, R.; Raia, C.A.; Pisani, F.M.; DAuria, S.; Nucci, R.; Gambacorta, A.; De Rosa, M.; Rossi, M. Purification and properties of a thermophilic and thermostable DNA polymerase from the archaebacterium Sulfolobus solfataricus (1990), Ital. J. Biochem., 39, 83-99.
[Banerjee 2011] Banerjee, S.; Brown, K.L.; Egli, M.; Stone, M.P. Bypass of aflatoxin B1 adducts by the Sulfolobus solfataricus DNA polymerase IV (2011), J. Am. Chem. Soc., 133, 12556-12568.
[Kokoska 2003] Kokoska, R.J.; McCulloch, S.D.; Kunkel, T.A. The efficiency and specificity of apurinic/apyrimidinic site bypass by human DNA polymerase eta and Sulfolobus solfataricus Dpo4 (2003), J. Biol. Chem., 278, 50537-50545.
[Zang 2005] Zang, H.; Goodenough, A.K.; Choi, J.Y.; Irimia, A.; Loukachevitch, L.V.; Kozekov, I.D.; Angel, K.C.; Rizzo, C.J.; Egli, M.; Guengerich, F.P. DNA adduct bypass polymerization by Sulfolobus solfataricus DNA polymerase Dpo4: analysis and crystal structures of multiple base pair substitution and frameshift products with the adduct 1,N2-ethenoguanine (2005), J. Biol. Chem., 280, 29750-29764.
[Cramer 2005] Cramer, J.; Restle, T. Pre-steady-state kinetic characterization of the DinB homologue DNA polymerase of Sulfolobus solfataricus (2005), J. Biol. Chem., 280, 40552-40558.
[Zang 2006b] Zang, H.; Irimia, A.; Choi, J.Y.; Angel, K.C.; Loukachevitch, L.V.; Egli, M.; Guengerich, F.P. Efficient and high fidelity incorporation of dCTP opposite 7,8-dihydro-8-oxodeoxyguanosine by Sulfolobus solfataricus DNA polymerase Dpo4 (2006), J. Biol. Chem., 281, 2358-2372.
[Eoff 2007b] Eoff, R.L.; Irimia, A.; Egli, M.; Guengerich, F.P. Sulfolobus solfataricus DNA polymerase Dpo4 is partially inhibited by "wobble" pairing between O6-methylguanine and cytosine, but accurate bypass is preferred (2007), J. Biol. Chem., 282, 1456-1467.
[Eoff 2007c] Eoff, R.L.; Irimia, A.; Angel, K.C.; Egli, M.; Guengerich, F.P. Hydrogen bonding of 7,8-dihydro-8-oxodeoxyguanosine with a charged residue in the little finger domain determines miscoding events in Sulfolobus solfataricus DNA polymerase Dpo4 (2007), J. Biol. Chem., 282, 19831-19843.
[Irimia 2007] Irimia, A.; Eoff, R.L.; Pallan, P.S.; Guengerich, F.P.; Egli, M. Structure and activity of Y-class DNA polymerase DPO4 from Sulfolobus solfataricus with templates containing the hydrophobic thymine analog 2,4-difluorotoluene (2007), J. Biol. Chem., 282, 36421-36433.
[Zhang 2009d] Zhang, H.; Beckman, J.W.; Guengerich, F.P. Frameshift deletion by Sulfolobus solfataricus P2 DNA polymerase Dpo4 T239W is selective for purines and involves normal conformational change followed by slow phosphodiester bond formation (2009), J. Biol. Chem., 284, 35144-35153.
[Zhang 2009e] Zhang, H.; Eoff, R.L.; Kozekov, I.D.; Rizzo, C.J.; Egli, M.; Guengerich, F.P. Versatility of Y-family Sulfolobus solfataricus DNA polymerase Dpo4 in translesion synthesis past bulky N2-alkylguanine adducts (2009), J. Biol. Chem., 284, 3563-3576.
[Zhang 2010b] Zhang, H.; Guengerich, F.P. Effect of N2-guanyl modifications on early steps in catalysis of polymerization by Sulfolobus solfataricus P2 DNA polymerase Dpo4 T239W (2010), J. Mol. Biol., 395, 1007-1018.
[Zhou 2001] Zhou, B.L.; Pata, J.D.; Steitz, T.A. Crystal structure of a DinB lesion bypass DNA polymerase catalytic fragment reveals a classic polymerase catalytic domain (2001), Mol. Cell., 8, 427-437.
[Silvian 2001] Silvian, L.F.; Toth, E.A.; Pham, P.; Goodman, M.F.; Ellenberger, T. Crystal structure of a DinB family error-prone DNA polymerase from Sulfolobus solfataricus (2001), Nat. Struct. Biol., 8, 984-989.
[Boudsocq 2001] Boudsocq, F.; Iwai, S.; Hanaoka, F.; Woodgate, R. Sulfolobus solfataricus P2 DNA polymerase IV (Dpo4): an archaeal DinB-like DNA polymerase with lesion-bypass properties akin to eukaryotic poleta (2001), Nucleic Acids Res., 29, 4607-4616.
[DeLucia 2003] DeLucia, A.M.; Grindley, N.D.; Joyce, C.M. An error-prone family Y DNA polymerase (DinB homolog from Sulfolobus solfataricus) uses a steric gate residue for discrimination against ribonucleotides (2003), Nucleic Acids Res., 31, 4129-4137.
[Zhang 2006] Zhang, L.; Rechkoblit, O.; Wang, L.; Patel, D.J.; Shapiro, R.; Broyde, S. Mutagenic nucleotide incorporation and hindered translocation by a food carcinogen C8-dG adduct in Sulfolobus solfataricus P2 DNA polymerase IV (Dpo4): modeling and dynamics studies (2006), Nucleic Acids Res., 34, 3326-3337.
[Wang 2006a] Wang, L.; Broyde, S. A new anti conformation for N-(deoxyguanosin-8-yl)-2-acetylaminofluorene (AAF-dG) allows Watson-Crick pairing in the Sulfolobus solfataricus P2 DNA polymerase IV (Dpo4) (2006), Nucleic Acids Res., 34, 785-795.
[Wang 2006b] Wang, Y.; Arora, K.; Schlick, T. Subtle but variable conformational rearrangements in the replication cycle of Sulfolobus solfataricus P2 DNA polymerase IV (Dpo4) may accommodate lesion bypass (2006), Protein Sci., 15, 135-151.
[Savino 2004] Savino, C.; Federici, L.; Johnson, K.A.; Vallone, B.; Nastopoulos, V.; Rossi, M.; Pisani, F.M.; Tsernoglou, D. Insights into DNA replication: the crystal structure of DNA polymerase B1 from the archaeon Sulfolobus solfataricus (2004), Structure, 12, 2001-2008.
[Nastopoulos 1998] Nastopoulos, V.; Pisani, F.M.; Savino, C.; Federici, L.; Rossi, M.; Tsernoglou, D. Crystallization and preliminary X-ray diffraction studies of DNA polymerase from the thermophilic archaeon Sulfolobus solfataricus (1998), Acta Crystallogr. Sect. D, 54, 1002-1004.
[Maxwell 2012] Maxwell, B.A.; Suo, Z. Kinetic basis for the differing response to an oxidative lesion by a replicative and a lesion bypass DNA polymerase from Sulfolobus solfataricus (2012), Biochemistry, 51, 3485-3496.
[Maxwell 2013] Maxwell, B.A.; Suo, Z. Single-molecule investigation of substrate binding kinetics and protein conformational dynamics of a B-family replicative DNA polymerase (2013), J. Biol. Chem., 288, 11590-11600.
[Pisani 1996] Pisani, F.M.; Manco, G.; Carratore, V.; Rossi, M. Domain organization and DNA-induced conformational changes of an archaeal family B DNA polymerase (1996), Biochemistry, 35, 9158-9166.
[Fiala 2004b] Fiala, K.A.; Suo, Z. Pre-steady-state kinetic studies of the fidelity of Sulfolobus solfataricus P2 DNA polymerase IV (2004), Biochemistry, 43, 2106-2115.
[Zuo 2011] Zuo, Z.; Lin, H.K.; Trakselis, M.A. Strand annealing and terminal transferase activities of a B-family DNA polymerase (2011), Biochemistry, 50, 5379-5390.
[Lin 2012] Lin, H.K.; Chase, S.F.; Laue, T.M.; Jen-Jacobson, L.; Trakselis, M.A. Differential temperature-dependent multimeric assemblies of replication and repair polymerases on DNA increase processivity (2012), Biochemistry, 51, 7367-7382.
[Ketkar 2012] Ketkar, A.; Zafar, M.K.; Banerjee, S.; Marquez, V.E.; Egli, M.; Eoff, R.L. Differential furanose selection in the active sites of archaeal DNA polymerases probed by fixed-conformation nucleotide analogues (2012), Biochemistry, 51, 9234-9244.
[Espinoza-Herrera 2013] Espinoza-Herrera, S.J.; Gaur, V.; Suo, Z.; Carey, P.R. Following DNA chain extension and protein conformational changes in crystals of a Y-Family DNA polymerase via Raman crystallography (2013), Biochemistry, 52, 4881.
[Ma 2010] Ma, D.; Fowler, J.D.; Yuan, C.; Suo, Z. Backbone assignment of the catalytic core of a Y-family DNA polymerase (2010), Biomol. NMR Assign., 4, 207-209.
[Ling 2001] Ling, H.; Boudsocq, F.; Woodgate, R.; Yang, W. Crystal structure of a Y-family DNA polymerase in action: a mechanism for error-prone and lesion-bypass replication (2001), Cell, 107, 91-102.
[Stover 2006] Stover, J.S.; Chowdhury, G.; Zang, H.; Guengerich, F.P.; Rizzo, C.J. Translesion synthesis past the C8- and N2-deoxyguanosine adducts of the dietary mutagen 2-amino-3-methylimidazo[4,5-f]quinoline in the NarI recognition sequence by prokaryotic DNA polymerases (2006), Chem. Res. Toxicol., 19, 1506-1517.
[Christov 2009] Christov, P.P.; Angel, K.C.; Guengerich, F.P.; Rizzo, C.J. Replication past the N5-methyl-formamidopyrimidine lesion of deoxyguanosine by DNA polymerases and an improved procedure for sequence analysis of in vitro bypass products by mass spectrometry (2009), Chem. Res. Toxicol., 22, 1086-1095.
[Gowda 2012] Gowda, A.S.; Krishnegowda, G.; Suo, Z.; Amin, S.; Spratt, T.E. Low fidelity bypass of O(2)-(3-pyridyl)-4-oxobutylthymine, the most persistent bulky adduct produced by the tobacco specific nitrosamine 4-(methylnitrosamino)-1-(3-pyridyl)-1-butanone by model DNA polymerases (2012), Chem. Res. Toxicol., 25, 1195-1202.
[Sherrer 2012a] Sherrer, S.M.; Maxwell, B.A.; Pack, L.R.; Fiala, K.A.; Fowler, J.D.; Zhang, J.; Suo, Z. Identification of an unfolding intermediate for a DNA lesion bypass polymerase (2012), Chem. Res. Toxicol., 25, 1531-1540.
[Lim 2012] Lim, S.; Song, I.; Guengerich, F.P.; Choi, J.Y. Effects of N(2)-alkylguanine, O(6)-alkylguanine, and abasic lesions on DNA binding and bypass synthesis by the euryarchaeal B-family DNA polymerase vent (exo(-)) (2012), Chem. Res. Toxicol., 25, 1699-1707.
[Cho 2013] Cho, S.H.; Guengerich, F.P. Replication past the butadiene diepoxide-derived DNA adduct S-[4-(N(6)-deoxyadenosinyl)-2,3-dihydroxybutyl]glutathione by DNA polymerases (2013), Chem. Res. Toxicol., 26, 1005-1013.
[Shanmugam 2013] Shanmugam, G.; Minko, I.G.; Banerjee, S.; Christov, P.P.; Kozekov, I.D.; Rizzo, C.J.; Lloyd, R.S.; Egli, M.; Stone, M.P. Ring-opening of the gamma-OH-PdG adduct promotes error-free bypass by the Sulfolobus solfataricus DNA polymerase Dpo4 (2013), Chem. Res. Toxicol., 26, 1348-1360.
[Stornetta 2013] Stornetta, A.; Angelov, T.; Guengerich, F.P.; Sturla, S.J. Incorporation of nucleoside probes opposite O6-methylguanine by Sulfolobus solfataricus DNA polymerase Dpo4: importance of hydrogen bonding (2013), Chembiochem, 14, 1634-1639.
[Walsh 2013] Walsh, J.M.; Ippoliti, P.J.; Ronayne, E.A.; Rozners, E.; Beuning, P.J. Discrimination against major groove adducts by Y-family polymerases of the DinB subfamily (2013), DNA Repair, 12, 713-722.
[Wong 2010] Wong, J.H.; Brown, J.A.; Suo, Z.; Blum, P.; Nohmi, T.; Ling, H. Structural insight into dynamic bypass of the major cisplatin-DNA adduct by Y-family polymerase Dpo4 (2010), EMBO J., 29, 2059-2069.
[Shimizu 2003] Shimizu, M.; Gruz, P.; Kamiya, H.; Kim, S.R.; Pisani, F.M.; Masutani, C.; Kanke, Y.; Harashima, H.; Hanaoka, F.; Nohmi, T. Erroneous incorporation of oxidized DNA precursors by Y-family DNA polymerases (2003), EMBO Rep., 4, 269-273.
[Asami 2006] Asami, Y.; Murakami, M.; Shimizu, M.; Pisani, F.M.; Hayata, I.; Nohmi, T. Visualization of the interaction between archaeal DNA polymerase and uracil-containing DNA by atomic force microscopy (2006), Genes Cells, 11, 3-11.
[Wu 2011] Wu, Y.; Wilson, R.C.; Pata, J.D. The Y-family DNA polymerase Dpo4 uses a template slippage mechanism to create single-base deletions (2011), J. Bacteriol., 193, 2630-2636.
[Gruz 2001] Gruz, P.; Pisani, F.M.; Shimizu, M.; Yamada, M.; Hayashi, I.; Morikawa, K.; Nohmi, T. Synthetic activity of Sso DNA polymerase Y1, an archaeal DinB-like DNA polymerase, is stimulated by processivity factors proliferating cell nuclear antigen and replication factor C (2001), J. Biol. Chem., 276, 47394-47401.
[Kokoska 2002] Kokoska, R.J.; Bebenek, K.; Boudsocq, F.; Woodgate, R.; Kunkel, T.A. Low fidelity DNA synthesis by a y family DNA polymerase due to misalignment in the active site (2002), J. Biol. Chem., 277, 19633-19638.
[Potapova 2002] Potapova, O.; Grindley, N.D.; Joyce, C.M. The mutational specificity of the Dbh lesion bypass polymerase and its implications (2002), J. Biol. Chem., 277, 28157-28166.
[Boudsocq 2004] Boudsocq, F.; Kokoska, R.J.; Plosky, B.S.; Vaisman, A.; Ling, H.; Kunkel, T.A.; Yang, W.; Woodgate, R. Investigating the role of the little finger domain of Y-family DNA polymerases in low fidelity synthesis and translesion replication (2004), J. Biol. Chem., 279, 32932-32940.
[Perlow-Poehnelt 2007] Perlow-Poehnelt, R.A.; Likhterov, I.; Wang, L.; Scicchitano, D.A.; Geacintov, N.E.; Broyde, S. Increased flexibility enhances misincorporation: temperature effects on nucleotide incorporation opposite a bulky carcinogen-DNA adduct by a Y-family DNA polymerase (2007), J. Biol. Chem., 282, 1397-1408.
[Fiala 2007a] Fiala, K.A.; Hypes, C.D.; Suo, Z. Mechanism of abasic lesion bypass catalyzed by a Y-family DNA polymerase (2007), J. Biol. Chem., 282, 8188-8198.
[Fiala 2007b] Fiala, K.A.; Suo, Z. Sloppy bypass of an abasic lesion catalyzed by a Y-family DNA polymerase (2007), J. Biol. Chem., 282, 8199-8206.
[Beckman 2008] Beckman, J.W.; Wang, Q.; Guengerich, F.P. Kinetic analysis of correct nucleotide insertion by a Y-family DNA polymerase reveals conformational changes both prior to and following phosphodiester bond formation as detected by tryptophan fluorescence (2008), J. Biol. Chem., 283, 36711-36723.
[Sherrer 2009] Sherrer, S.M.; Brown, J.A.; Pack, L.R.; Jasti, V.P.; Fowler, J.D.; Basu, A.K.; Suo, Z. Mechanistic studies of the bypass of a bulky single-base lesion catalyzed by a Y-family DNA polymerase (2009), J. Biol. Chem., 284, 6379-6388.
[Choi 2011] Choi, J.Y.; Eoff, R.L.; Pence, M.G.; Wang, J.; Martin, M.V.; Kim, E.J.; Folkmann, L.M.; Guengerich, F.P. Roles of the four DNA polymerases of the crenarchaeon Sulfolobus solfataricus and accessory proteins in DNA replication (2011), J. Biol. Chem., 286, 31180-31193.
[Fiala 2007c] Fiala, K.A.; Brown, J.A.; Ling, H.; Kshetry, A.K.; Zhang, J.; Taylor, J.S.; Yang, W.; Suo, Z. Mechanism of template-independent nucleotide incorporation catalyzed by a template-dependent DNA polymerase (2007), J. Mol. Biol., 365, 590-602.
[Zhang 2009f] Zhang, H.; Bren, U.; Kozekov, I.D.; Rizzo, C.J.; Stec, D.F.; Guengerich, F.P. Steric and electrostatic effects at the C2 atom substituent influence replication and miscoding of the DNA deamination product deoxyxanthosine and analogs by DNA polymerases (2009), J. Mol. Biol., 392, 251-269.
[Kirouac 2011] Kirouac, K.N.; Suo, Z.; Ling, H. Structural mechanism of ribonucleotide discrimination by a Y-family DNA polymerase (2011), J. Mol. Biol., 407, 382-390.
[Bauer 2013] Bauer, R.J.; Wolff, I.D.; Zuo, X.; Lin, H.K.; Trakselis, M.A. Assembly and distributive action of an archaeal DNA polymerase holoenzyme (2013), J. Mol. Biol., 425, 4820-4836.
[Xing 2008] Xing, G.; Kirouac, K.; Shin, Y.J.; Bell, S.D.; Ling, H. Structural insight into recruitment of translesion DNA polymerase Dpo4 to sliding clamp PCNA (2008), Mol. Microbiol., 71, 678-691.
[Sherrer 2012b] Sherrer, S.M.; Taggart, D.J.; Pack, L.R.; Malik, C.K.; Basu, A.K.; Suo, Z. Quantitative analysis of the mutagenic potential of 1-aminopyrene-DNA adduct bypass catalyzed by Y-family DNA polymerases (2012), Mutat. Res., 737, 25-33.
[Trincao 2004] Trincao, J.; Johnson, R.E.; Wolfle, W.T.; Escalante, C.R.; Prakash, S.; Prakash, L.; Aggarwal, A.K. Dpo4 is hindered in extending a G.T mismatch by a reverse wobble (2004), Nat. Struct. Mol. Biol., 11, 457-462.
[Valenti 2009] Valenti, A.; Perugino, G.; Nohmi, T.; Rossi, M.; Ciaramella, M. Inhibition of translesion DNA polymerase by archaeal reverse gyrase (2009), Nucleic Acids Res., 37, 4287-4295.
[Mikheikin 2009] Mikheikin, A.L.; Lin, H.K.; Mehta, P.; Jen-Jacobson, L.; Trakselis, M.A. A trimeric DNA polymerase complex increases the native replication processivity (2009), Nucleic Acids Res., 37, 7194-7205.
[Brenlla 2014] Brenlla, A.; Markiewicz, R.P.; Rueda, D.; Romano, L.J. Nucleotide selection by the Y-family DNA polymerase Dpo4 involves template translocation and misalignment (2014), Nucleic Acids Res., 42, 2555-2563.
[Lu 2010] Lu, H.; Krueger, A.T.; Gao, J.; Liu, H.; Kool, E.T. Toward a designed genetic system with biochemical function: polymerase synthesis of single and multiple size-expanded DNA base pairs (2010), Org. Biomol. Chem., 8, 2704-2710.
[Xu 2009] Xu, C.; Maxwell, B.A.; Brown, J.A.; Zhang, L.; Suo, Z. Global conformational dynamics of a Y-family DNA polymerase during catalysis (2009), PLoS Biol., 7, e1000225.
[Johnson 2005] Johnson, R.E.; Prakash, L.; Prakash, S. Distinct mechanisms of cis-syn thymine dimer bypass by Dpo4 and DNA polymerase eta (2005), Proc. Natl. Acad. Sci. USA, 102, 12359-1236.
[Zhang 2009g] Zhang, L.; Zhang, L.; Liu, Y.; Yang, S.; Gao, C.; Gong, H.; Feng, Y.; He, Z.G. Archaeal eukaryote-like Orc1/Cdc6 initiators physically interact with DNA polymerase B1 and regulate its functions (2009), Proc. Natl. Acad. Sci. USA, 106, 7792-7797.
[Xing 2014] Xing, X.; Zhang, L.; Guo, L.; She, Q.; Huang, L. Sulfolobus replication factor C stimulates the activity of DNA polymerase B1 (2014), J. Bacteriol., 196, 2367-2375.
[Xu 2015] Xu, W.; Ouellette, A.M.; Wawrzak, Z.; Shriver, S.; Anderson, S.M.; Zhao, L. Kinetic and structural mechanisms of (5'S)-8,5'-cyclo-2'-deoxyguanosine-induced DNA replication stalling (2015), Biochemistry, 54, 639-651.
[Sholder 2014] Sholder, G.; Loechler, E.L. A method to accurately quantitate intensities of (32)P-DNA bands when multiple bands appear in a single lane of a gel is used to study dNTP insertion opposite a benzo[a]pyrene-dG adduct by Sulfolobus DNA polymerases Dpo4 and Dbh (2014), DNA Repair, 25, 97-103.
[Raper 2016] Raper, A.T.; Suo, Z. Investigation of intradomain motions of a Y-family DNA polymerase during substrate binding and catalysis (2016), Biochemistry, 55, 5832-5844 .
[An 2020] An, J.; Choi, J.; Hwang, D.; Park, J.; Pemble, C.W.; Duong, T.H.M.; Kim, K.R.; Ahn, H.; Chung, H.S.; Ahn, D.R. The crystal structure of a natural DNA polymerase complexed with mirror DNA (2020), Chem. Commun. (Camb.), 56, 2186-2189 .